Pathway figure: SW synthesis pathway in A
Paper: The Effect of the swnR Gene on Swainsonine Biosynthesis in Alternaria oxytropis OW7.8, an Endophytic Fungus of Oxytropis glabra. Ning Ding, et al. Microorganisms. 2025 Jun;13(6). PMC12195284, F2
Text mining of the figure suggests these Homo sapiens genes: CD36, FAT1, AASS, PYCR1, PIPOX, APRT, MFAP1

Caption: SW synthesis pathway in A. oxytropis OW 7.8 [34]
